Pathway figure: Diets Containing Sea Cucumber (Isostichopus badionotus) Meals Are Hypocholesterolemic in Young Rats
Paper: Diets Containing Sea Cucumber (Isostichopus badionotus) Meals Are Hypocholesterolemic in Young Rats. Leticia Olivera-Castillo, et al. PLoS One. 2013;8(11):e79446. PMC3834158, F3
Text mining of the figure suggests these Homo sapiens genes: ABCA1, ABCG1, APOB, TG, CPT1A, ELOVL6, HMGCR, FASN, SCARB1, LDLR

Caption: Rats were fed a lactalbumin control diet with no added cholesterol (CNC); a lactalbumin control diet with 2% added cholesterol (CC); a diet containing 50% protein from cooked sea cucumber meal (CS50); one containing 50% protein from oven-cooked sea cucumber (OS50); or one containing 50% protein from lyophilized washed sea cucumber meal (LWS50) for 16 days. Livers were collected to analyze mRNA expression. Gene expression was determined by RT-PCR analysis. Data were normalized to actin mRNA and fold-change are shown as the mean (n=5) ± SEM. Different letters within individual bar graphs indicate statistical difference (p<0.05). Schematically, increased cellular cholesterol levels leads to decreased cholesterol biosynthesis through the 3-Hydroxy-3-methylglutaryl CoA reductase (HMGCR) pathway and increased cholesterol efflux through the ATP-binding cassette transporter A1 and G1(ABCA1, ABCG1). In hepatocytes cholesterol elimination through the bile is mediated by Cholesterol 7 alpha-hydroxylase (CYP7A1). Excess of free cholesterol can be converted to their oxidized-derivatives the oxysterols, which are the natural ligands of the nuclear receptor Liver X receptor (LXR). LXR regulate the expression of ABCA1, ABCG1 and other enzymes involved in lipogenesis. High density lipoproteins (HDL) can be directly and selectively taken up by the liver via SCARB1. In hepatocytes, excess of lipids can be secreted via apolipoprotein-B (APOB)-containing lipoproteins (very low density lipoprotein [VLDL]). Triglycerides are synthesized from citrate through different enzymes including Acetyl-CoA carboxylase (ACC1) and fatty acid synthase (FASN) through the de novo fatty acid synthesis pathway. The carnitine acyltransferase (CROT) and carnitine palmitoyltransferase (CPT 1A) provide crucial steps in the transport of long fatty acids from the peroxisomes and to the mitochondria, respectively, regulating fatty acid oxidation. The peroxisome proliferator-activated receptors (PPARs) and their cofactors (PPARGC1A and PPARGC1B) can regulate different aspects of lipid and glucose metabolism. The sterol regulatory element binding proteins (SREBPs) can regulate cholesterol homeostasis (SREBP2) and fatty acid biosynthesis (SREBP1c).The carbohydrate-responsive element-binding protein (ChREBP) can regulate glycolysis and de novo fatty acid synthesis in the liver.
